Mitochondrial complex IV assembly
Organism: Homo sapiens. WikiPathways WP4922.
Classified as: electron transport chain pathway; oxidative phosphorylation pathway

Complex IV or cytochrome c oxidase (COX) catalyses the oxidation of cytochrome c and the reduction of oxygen to water, coupled to proton translocation. Mammalian cIV contains 13 subunits. MT-CO1 is the largest catalytic subunit. MT-CO2 is the second core subunit. MT-CO3, the third core subunit has no direct catalytic role. The supernumerary subunits do not seem to have a catalytic role, but are thought to be important for the stabilization and regulation of the catalytic core. Complex IV is the only OXPHOS complex containing tissue-specific and developmentally regulated isoforms.

How the pathway is wired (the order is not curated; it follows the arrows of the diagram):
1. Copper binds (SURF1, SMIM20, CMC1, COA3, COX14, MT-CO1 (COX1), TACO1) (this step catalyses (COX19, COX11); this step catalyses COX17)
2. TACO1 binds (COA3, COX14, MT-CO1 (COX1), TACO1)
3. (COA3, COX14, MT-CO1 (COX1), TACO1) binds (CMC1, COA3, COX14, MT-CO1 (COX1), TACO1) (bound by CMC1)
4. (CMC1, COA3, COX14, MT-CO1 (COX1), TACO1) binds (SURF1, SMIM20, CMC1, COA3, COX14, MT-CO1 (COX1), TACO1) + CMC1
5. Heme B => Heme O (this step catalyses COX10)
6. Heme O => Heme A (this step catalyses COX15)
7. Heme A binds (SURF1, SMIM20, CMC1, COA3, COX14, MT-CO1 (COX1), TACO1)
8. (HIGD1A, COX5A, COX4I1) binds (SURF1, SMIM20, CMC1, COA3, COX14, MT-CO1 (COX1), TACO1, COX16, COA6, SCO2, TMEM177, MT-CO2 (COX2), COX20, COX6C, COX5B, COX7B, COX8A, COX7C, PET100, PET117, PNKD) (bound by (COX16, COA6, SCO2, TMEM177, MT-CO2 (COX2), COX20, COX6C, COX5B, COX7B, COX8A, COX7C), (SURF1, SMIM20, CMC1, COA3, COX14, MT-CO1 (COX1), TACO1), (PET100, PET117, PNKD))
9. (SURF1, SMIM20, CMC1, COA3, COX14, MT-CO1 (COX1), TACO1, COX16, COA6, SCO2, TMEM177, MT-CO2 (COX2), COX20, COX6C, COX5B, COX7B, COX8A, COX7C, PET100, PET117, PNKD) binds (SURF1, SMIM20, CMC1, COA3, COX14, MT-CO1 (COX1), TACO1, COX16, COA6, SCO2, TMEM177, MT-CO2 (COX2), COX20, COX6C, COX5B, COX7B, COX8A, COX7C, PET100, PET117, PNKD, COX6B1, COX7A2, COX6A1, MT-CO3 (COX3)) (bound by (COX6B1, COX7A2, COX6A1, MT-CO3 (COX3)))
10. (SURF1, SMIM20, CMC1, COA3, COX14, MT-CO1 (COX1), TACO1, COX16, COA6, SCO2, TMEM177, MT-CO2 (COX2), COX20, COX6C, COX5B, COX7B, COX8A, COX7C, PET100, PET117, PNKD, COX6B1, COX7A2, COX6A1, MT-CO3 (COX3)) binds SURF1:SMIM20:CMC1:COA3:COX14:MT-CO1 (COX1):TACO1:COX16:COA6:SCO2:TMEM177:MT-CO2 (COX2):COX20:COX6C:COX5B:COX7B:COX8A:COX7C:PET100:PET117:PNKD:COX6B1:COX7A2:COX6A1:MT-CO3 (COX3):NDUFA4 (COXFA4) complex (bound by NDUFA4 (COXFA4))
11. Copper binds (COX16, COA6, SCO2, TMEM177, MT-CO2 (COX2), COX20) (this step catalyses COX17)
12. (COX16, COA6, SCO2, TMEM177, MT-CO2 (COX2), COX20) binds (COX16, COA6, SCO2, TMEM177, MT-CO2 (COX2), COX20, COX6C, COX5B, COX7B, COX8A, COX7C) (bound by (COX6C, COX5B, COX7B, COX8A, COX7C))
13. (MT-CO2 (COX2), COX18, COX20) binds (COX16, COA6, SCO2, TMEM177, MT-CO2 (COX2), COX20) + COX18

Members (35): PET100, COX6C, COX5B, HIGD1A, COX2, CMC1, SURF1, COX7B, COX6B1, COX16, SMIM20, COX7A2, COA3, COX19, COA6, COX18, COX6A1, SCO2, COX15, PET117, COX11, TACO1, COX5A, COX8A, COX7C, COXFA4, TMEM177, COX14, COX1, COX17, COX3, COX4I1, COX10, COX20, PNKD

Compounds: Copper, Heme O, Heme A, Heme B

Diagram labels: MT-CO1 module 'MITRAC'; Complex IV; MT-CO2 module; MT-CO3 module
References:
- Signes A et al. (2018) Assembly of mammalian oxidative phosphorylation complexes I-V and supercomplexes. Essays Biochem. PMID 30030361